Type: synthetic organic, approved drug

Targets:
- D1 receptor [DRD1] (agonist, full agonist; pKi 6.5-7.9; human; PMID 7525564)
- D4 receptor [DRD4] (agonist, full agonist; pKi 6.5; human; PMID 1840645)

Ligand: fenoldopam